MNXR110292: R06487

Reaction: dTDP-L-oleandrose (MNXM1082) + Avermectin A2a monosaccharide (MNXM7091) = Avermectin A2a (MNXM1363739) + dTDP (MNXM152) + 3 H(+) (MNXM1)
Mass and charge balanced.
EC numbers: 2.4.1.-

The same reaction in each source database:
- KEGG R06487: Avermectin A2a monosaccharide + dTDP-L-oleandrose <=> Avermectin A2a + dTDP
- ModelSEED rxn04348 (R06487): dTDP-L-oleandrose + Avermectin A2a monosaccharide = dTDP + Avermectin A2a
